nitroaspirin
Homo sapiens, Comparative Toxicogenomics Database, MeSH C102148

Nitroaspirin affects the phosphorylation of protein:
- AKT1, ATF2, MAPK1, MAPK3 (PMID 16169935)

Nitroaspirin results in increased expression of mRNA:
- APOA1, PON1 (PMID 18519978)

Nitroaspirin results in increased activity of protein:
- CASP3 (PMID 17244951)
- PON1 (PMID 18519978)

Nitroaspirin results in increased phosphorylation of protein:
- JUN (PMID 16169935)

Nitroaspirin affects the expression of mRNA:
- TCF4 (PMID 19576865)

Interactions in context:
- 4-(4-fluorophenyl)-2-(4-hydroxyphenyl)-5-(4-pyridyl)imidazole inhibits the reaction [nitroaspirin affects the phosphorylation of ATF2 protein] (PMID 16169935)
- nitroaspirin affects the reaction [TCF4 protein binds to CTNNB1 protein] (PMID 14566053)
- Celecoxib inhibits the reaction [nitroaspirin inhibits the reaction [[lipopolysaccharide, Escherichia coli O111 B4 co-treated with IL1B protein] results in increased expression of ICAM1 protein]] (PMID 14762100)
- Nitric Oxide deficiency inhibits the reaction [nitroaspirin inhibits the reaction [[lipopolysaccharide, Escherichia coli O111 B4 co-treated with IL1B protein] results in increased expression of ICAM1 protein]] (PMID 14762100)
- nitroaspirin inhibits the reaction [[lipopolysaccharide, Escherichia coli O111 B4 co-treated with IL1B protein] results in increased expression of ICAM1 mRNA] (PMID 14762100)
- nitroaspirin inhibits the reaction [[lipopolysaccharide, Escherichia coli O111 B4 co-treated with IL1B protein] results in increased expression of ICAM1 protein] (PMID 14762100)
- Celecoxib inhibits the reaction [nitroaspirin inhibits the reaction [[lipopolysaccharide, Escherichia coli O111 B4 co-treated with IL1B protein] results in increased expression of SELE protein]] (PMID 14762100)
- Celecoxib promotes the reaction [nitroaspirin inhibits the reaction [[lipopolysaccharide, Escherichia coli O111 B4 co-treated with IL1B protein] results in increased abundance of Dinoprostone]] (PMID 14762100)
- Dithiothreitol inhibits the reaction [nitroaspirin inhibits the reaction [[lipopolysaccharide, Escherichia coli O111 B4 co-treated with IL1B protein] results in increased activity of [NFKB1 protein binds to NFKB1 protein]]] (PMID 14762100)
- Naproxen promotes the reaction [nitroaspirin inhibits the reaction [[lipopolysaccharide, Escherichia coli O111 B4 co-treated with IL1B protein] results in increased abundance of Dinoprostone]] (PMID 14762100)
- Nitric Oxide deficiency inhibits the reaction [nitroaspirin inhibits the reaction [[lipopolysaccharide, Escherichia coli O111 B4 co-treated with IL1B protein] results in increased expression of SELE protein]] (PMID 14762100)
- nitroaspirin inhibits the reaction [[lipopolysaccharide, Escherichia coli O111 B4 co-treated with IL1B protein] results in increased abundance of Cyclic GMP] (PMID 14762100)
- nitroaspirin inhibits the reaction [[lipopolysaccharide, Escherichia coli O111 B4 co-treated with IL1B protein] results in increased abundance of Dinoprostone] (PMID 14762100)
- nitroaspirin inhibits the reaction [[lipopolysaccharide, Escherichia coli O111 B4 co-treated with IL1B protein] results in increased abundance of Nitric Oxide] (PMID 14762100)
- nitroaspirin inhibits the reaction [[lipopolysaccharide, Escherichia coli O111 B4 co-treated with IL1B protein] results in increased activity of [NFKB1 protein binds to NFKB1 protein]] (PMID 14762100)
- nitroaspirin inhibits the reaction [[lipopolysaccharide, Escherichia coli O111 B4 co-treated with IL1B protein] results in increased activity of [NFKB1 protein binds to RELA protein]] (PMID 14762100)
- nitroaspirin inhibits the reaction [[lipopolysaccharide, Escherichia coli O111 B4 co-treated with IL1B protein] results in increased expression of SELE mRNA] (PMID 14762100)
- nitroaspirin inhibits the reaction [[lipopolysaccharide, Escherichia coli O111 B4 co-treated with IL1B protein] results in increased expression of SELE protein] (PMID 14762100)
- rofecoxib promotes the reaction [nitroaspirin inhibits the reaction [[lipopolysaccharide, Escherichia coli O111 B4 co-treated with IL1B protein] results in increased abundance of Dinoprostone]] (PMID 14762100)
- 4-(4-fluorophenyl)-2-(4-hydroxyphenyl)-5-(4-pyridyl)imidazole inhibits the reaction [nitroaspirin results in increased phosphorylation of JUN protein] (PMID 16169935)

Effects on cell and tissue processes:
- Celecoxib inhibits the reaction [nitroaspirin results in increased lipoxin A4 biosynthetic process], in Neutrophils, Human Umbilical Vein Endothelial Cells, Cells, Cultured (PMID 14762100)
- Naproxen inhibits the reaction [nitroaspirin results in increased lipoxin A4 biosynthetic process], in Neutrophils, Human Umbilical Vein Endothelial Cells, Cells, Cultured (PMID 14762100)
- nitroaspirin results in increased lipoxin A4 biosynthetic process, in Neutrophils, Human Umbilical Vein Endothelial Cells, Cells, Cultured (PMID 14762100)
- rofecoxib inhibits the reaction [nitroaspirin results in increased lipoxin A4 biosynthetic process], in Neutrophils, Human Umbilical Vein Endothelial Cells, Cells, Cultured (PMID 14762100)
- Celecoxib inhibits the reaction [nitroaspirin inhibits the reaction [[lipopolysaccharide, Escherichia coli O111 B4 co-treated with IL1B protein] results in increased positive regulation of leukocyte adhesion to vascular endothelial cell]], in Neutrophils, Human Umbilical Vein Endothelial Cells, Cells, Cultured (PMID 14762100)
- Naproxen inhibits the reaction [nitroaspirin inhibits the reaction [[lipopolysaccharide, Escherichia coli O111 B4 co-treated with IL1B protein] results in increased positive regulation of leukocyte adhesion to vascular endothelial cell]], in Neutrophils, Human Umbilical Vein Endothelial Cells, Cells, Cultured (PMID 14762100)
- Nitric Oxide deficiency inhibits the reaction [nitroaspirin inhibits the reaction [[lipopolysaccharide, Escherichia coli O111 B4 co-treated with IL1B protein] results in increased positive regulation of leukocyte adhesion to vascular endothelial cell]], in Neutrophils, Human Umbilical Vein Endothelial Cells, Cells, Cultured (PMID 14762100)
- Nitric Oxide deficiency promotes the reaction [Celecoxib inhibits the reaction [nitroaspirin inhibits the reaction [[lipopolysaccharide, Escherichia coli O111 B4 co-treated with IL1B protein] results in increased positive regulation of leukocyte adhesion to vascular endothelial cell]]], in Neutrophils, Human Umbilical Vein Endothelial Cells, Cells, Cultured (PMID 14762100)
- Nitric Oxide deficiency promotes the reaction [t-butyloxycarbonyl-methionyl-leucyl-phenylalanine inhibits the reaction [nitroaspirin inhibits the reaction [[lipopolysaccharide, Escherichia coli O111 B4 co-treated with IL1B protein] results in increased positive regulation of leukocyte adhesion to vascular endothelial cell]]], in Neutrophils, Human Umbilical Vein Endothelial Cells, Cells, Cultured (PMID 14762100)
- nitroaspirin inhibits the reaction [[lipopolysaccharide, Escherichia coli O111 B4 co-treated with IL1B protein] results in increased positive regulation of leukocyte adhesion to vascular endothelial cell], in Neutrophils, Human Umbilical Vein Endothelial Cells, Cells, Cultured (PMID 14762100)
- rofecoxib inhibits the reaction [nitroaspirin inhibits the reaction [[lipopolysaccharide, Escherichia coli O111 B4 co-treated with IL1B protein] results in increased positive regulation of leukocyte adhesion to vascular endothelial cell]], in Neutrophils, Human Umbilical Vein Endothelial Cells, Cells, Cultured (PMID 14762100)
- t-butyloxycarbonyl-methionyl-leucyl-phenylalanine inhibits the reaction [nitroaspirin inhibits the reaction [[lipopolysaccharide, Escherichia coli O111 B4 co-treated with IL1B protein] results in increased positive regulation of leukocyte adhesion to vascular endothelial cell]], in Neutrophils, Human Umbilical Vein Endothelial Cells, Cells, Cultured (PMID 14762100)
